Organism: Deinococcus-Thermus
Source: RegPrecise 3
Regulator type: Transcription factor
Regulation mode: repressor
Genomes: Thermus thermophilus HB27 (3 genes); Thermus aquaticus Y51MC23 (3 genes)
Most common sites: TTGACACTCTCACCCTTTGGGCGTCAA, TTGACACTCAAGAAGGCTAAGCGTCAA, TTGACACTCTCGCCCTTGGAGCGTCAA, TTGACACTCAATGGCTTTGAGTGTCAG

Regulated gene orthologs, most conserved first:
- groS (Heat shock protein 60 family co-chaperone GroES): 2 of 2 genomes (TTC1713, TaqDRAFT_4600)
- groL (Heat shock protein 60 family chaperone GroEL): 2 of 2 genomes (TTC1714, TaqDRAFT_4601)
- COG2331 (Conserved hypothetical protein): 2 of 2 genomes (TTC1246, TaqDRAFT_5069)

Regulog: HrcA - Deinococcus-Thermus
Biological process: Heat shock response
Effector: Heat shock
Regulator family: HrcA
